Organism: Mus musculus

Receptors in cell-cell communication lists:
Flt4 (Vascular endothelial growth factor receptor 3): listed by CellChatDB v2, CellTalkDB, ConnectomeDB2025, Ding 2016, NicheNet v1, OmniPath ligrecextra, Yuzwa 2016; VEGF signalling; secreted signaling; KEGG: mmu04370; inferred from the human pair; stimulation; PMID 16633338, 11279005, 27159393, 21148085, 9435229, 11532940, 18593464, 16336962
Kdr (Vascular endothelial growth factor receptor 2): listed by CellChatDB v2, CellTalkDB, ConnectomeDB2025, Ding 2016, NicheNet v1, OmniPath ligrecextra, Yuzwa 2016; VEGF signalling; secreted signaling; KEGG: mmu04370; inferred from the human pair; stimulation; PMID 16633338, 11574540, 9435229, 16835467
Itga9 (Integrin alpha-9): listed by CellTalkDB, ConnectomeDB2025, NicheNet v1, OmniPath ligrecextra, Yuzwa 2016; inferred from the human pair; predicted; PMID 15590642
Nrp2 (Neuropilin-2): listed by CellTalkDB, ConnectomeDB2025, NicheNet v1, OmniPath ligrecextra, Yuzwa 2016; inferred from the human pair; predicted; stimulation; PMID 22948112, 16816121, 9435229
Itgb1 (Integrin beta-1): listed by ConnectomeDB2025, OmniPath ligrecextra, Yuzwa 2016; inferred from the human pair; PMID 15590642
Nrp1 (Neuropilin-1): listed by NicheNet v1, Yuzwa 2016; predicted
A0A0R4J0A4: listed by OmniPath ligrecextra; stimulation; PMID 32196115
Fgfr2 (Fibroblast growth factor receptor 2): listed by CellTalkDB; PMID 15215251
Flt4+Kdr: listed by CellChatDB v2; VEGF signalling; secreted signaling; PMID 16633340
Itga1 (Integrin alpha-1): listed by OmniPath ligrecextra; PMID 32196115
Itga2 (Integrin alpha-2): listed by OmniPath ligrecextra; PMID 32196115
Itga5 (Integrin alpha-5): listed by OmniPath ligrecextra; PMID 32196115
Q792F9: listed by OmniPath ligrecextra; PMID 32196115

Ligand: Vegfd
Protein name: Vascular endothelial growth factor D